CD59 mutation
KEGG variant 966v1, Homo sapiens
Type: Loss of function
Gene: CD59  CD59 glycoprotein preproprotein

Variations:
* mutations; OmimVar: 107271

Networks:
* Complement cascade (nt06513)

Diseases:
* Complement regulatory protein defects (H00106)

References:
* Motoyama N et al. Paroxysmal nocturnal hemoglobinuria due to hereditary nucleotide deletion in the HRF20 (CD59) gene. Eur J Immunol 22:2669-73 (1992) PMID:1382994
